One subsystem of iAF1260, a genome-scale metabolic model of Escherichia coli str. K-12 substr. MG1655: 13 reactions and 16 genes.

1. 4-(2-Aminoethyl)-1,2-benzenediol:oxygen oxidoreductase(deaminating)(flavin-containing), EC 1.4.3.4, 1.4.9.2, 1.4.3.21, 1.4.99.4
   Dopamine + H2O + O2 → 3,4-Dihydroxyphenylacetaldehyde + Hydrogen peroxide + Ammonium  (periplasm)
   Genes: tynA [b1386]
   Rhea 27949, 27947; KEGG R04300; MetaNetX MNXR94989

2. Allantoinase, EC 3.5.2.5
   Allantoin + H2O → Allantoate + H+  (cytosol)
   Genes: allB [b0512]
   Rhea 30822, 30821; MetaNetX MNXR95769

3. Cyanate aminohydrolase, EC 4.2.1.104
   Cyanate + 3 H+ + Bicarbonate → 2 CO2 + Ammonium  (cytosol)
   Genes: cynS [b0340]
   Rhea 11123, 11122; KEGG R10079; MetaNetX MNXR138188

4. NADH:flavorubredoxin oxidoreductase, EC 1.7.1.14
   H+ + Nicotinamide adenine dinucleotide - reduced + 2 Nitric oxide → H2O + Nitrous oxide + Nicotinamide adenine dinucleotide  (cytosol)
   Genes: norV [b2710] and norW [b2711]
   Rhea 29610, 29609; KEGG R02492; MetaNetX MNXR101954

5. Nitrate reductase (Ubiquinol-8)
   Nitrate [periplasm] + Ubiquinol-8 [cytosol] → H2O [periplasm] + Nitrite [periplasm] + Ubiquinone-8 [cytosol]
   Genes: napG [b2205] and napC [b2202] and napH [b2204] and (napA [b2206] and napB [b2203])
   Rhea 29126, 29125; MetaNetX MNXR101987

6. Nitrite Reductase (Ubiquinole-8, periplasm)
   2 H+ [periplasm] + Nitrite [periplasm] + 3 Ubiquinol-8 [cytosol] → 2 H2O [periplasm] + Ammonium [periplasm] + 3 Ubiquinone-8 [cytosol]
   Genes: nrfD [b4073] and nrfB [b4071] and nrfA [b4070] and nrfC [b4072]
   Rhea 29157, 29155; MetaNetX MNXR102064

7. Nitrite Reductase (Menaquinole-8, periplasm)
   2 H+ [periplasm] + 3 Menaquinol 8 [cytosol] + Nitrite [periplasm] → 2 H2O [periplasm] + 3 Menaquinone 8 [cytosol] + Ammonium [periplasm]
   Genes: nrfC [b4072] and nrfA [b4070] and nrfB [b4071] and nrfD [b4073]
   Rhea 29164, 29166; MetaNetX MNXR102065

8. Nitrate reductase (Menaquinol-8) (periplasm), EC 1.7.99.4
   Menaquinol 8 [cytosol] + Nitrate [periplasm] → H2O [periplasm] + Menaquinone 8 [cytosol] + Nitrite [periplasm]
   Genes: (napA [b2206] and napB [b2203]) and napC [b2202]
   MetaNetX MNXR101989

9. Nitric oxide dioxygenase, EC 1.14.12.17
   Nicotinamide adenine dinucleotide - reduced + 2 Nitric oxide + 2 O2 → H+ + Nicotinamide adenine dinucleotide + 2 Nitrate  (cytosol)
   Genes: hmp [b2552]
   Rhea 19472, 19469; KEGG R05724; MetaNetX MNXR101996

10. Nitric oxide dioxygenase, EC 1.14.12.17
   Nicotinamide adenine dinucleotide phosphate - reduced + 2 Nitric oxide + 2 O2 → H+ + Nicotinamide adenine dinucleotide phosphate + 2 Nitrate  (cytosol)
   Genes: hmp [b2552]
   Rhea 19465, 19467; KEGG R05725; MetaNetX MNXR101997

11. Phenethylamine oxidase, EC 1.4.3.4, 1.4.3.22, 1.4.3.21, 1.4.3.6
   H2O + O2 + Phenethylamine → Hydrogen peroxide + Ammonium + Phenylacetaldehyde  (periplasm)
   Genes: tynA [b1386]
   Rhea 25268, 25267; KEGG R02613; MetaNetX MNXR102461

12. Tyramine:oxygen oxidoreductase(deaminating)(flavin-containing) (periplasm), EC 1.4.3.4, 1.4.3.22, 1.4.9.2, 1.4.3.21, 1.4.99.4
   H2O + O2 + Tyramine → 4-Hydroxyphenylacetaldehyde + Hydrogen peroxide + Ammonium  (periplasm)
   Genes: tynA [b1386]
   Rhea 30593, 30594; KEGG R02382; MetaNetX MNXR104996

13. Ureidoglycolate hydrolase, EC 3.5.3.19, 3.5.1.116
   H2O + 2 H+ + (-)-Ureidoglycolate → CO2 + Glyoxylate + 2 Ammonium  (cytosol)
   Genes: allA [b0505]
   Rhea 19811, 19810; KEGG R00469; MetaNetX MNXR105091

Subsystem: Nitrogen Metabolism